Oxaloacetic Acid
Cavia porcellus, Comparative Toxicogenomics Database, MeSH D062907

Effects on cell and tissue processes:
- [VX-agent affects metabolic process] which results in increased abundance of Oxaloacetic Acid, in Plasma (PMID 32720192)
